Candidate Homo sapiens genes, from OCR of the figure and alias matching: PTEN, MDM2, HES1, JAG1, MYC, CTNNB1, GSK3B, HIF1A

Caption: Notch pathway amplifies intrinsic noise by interactions that improve the efficiency of global protein synthesis. Schematic image shows interaction of a sender (Jag+) and a receiver (Notch+) and downstream molecular events instructed by these interactions. System-level interactions of Notch pathway lead to enhanced availability of Myc. Global amplification of protein synthesis following upregulated activity of Myc amplifies noise by distorting the stoichiometric relationship between transcripts and associated proteins
Paper: Notch pathway: a bistable inducer of biological noise?. Filip Vujovic, et al. Cell Commun Signal. 2019;17:133. PMC6805690, F1
Pathway figure: Notch pathway amplifies intrinsic noise by interactions that improve the efficiency of global protein synthesis
